2,3-dihydro-3,5-dihydroxy-6-methyl-4H-pyran-4-one
Rattus norvegicus, Comparative Toxicogenomics Database, MeSH C110646

Effects on cell and tissue processes:
- [Sodium Fluoride affects metabolic process] which results in decreased abundance of 2,3-dihydro-3,5-dihydroxy-6-methyl-4H-pyran-4-one, in Serum (PMID 34089294)
